Relations of Homo sapiens PPP3R2 in Comparative Toxicogenomics Database, through Pathway Commons

PPP3R2 is affected by Resveratrol [PMID 23557933]; benzo[a]pyrene [PMID 27901495]; carbamazepine [PMID 25979313]; copper(II) sulfate [PMID 19549813]; formaldehyde [PMID 27905399].